BAIAP2L1 (BAI1-associated protein 2-like 1)
Signalling relations curated in SPIKE. Organism: Homo sapiens.

- Interacts with: FASLG [PMID 19807924]